Pathway: isopentenyl diphosphate biosynthesis via DXP pathway
Organism: Campylobacter concisus (strain 13826)

Class: Isoprenoid biosynthesis

Sub-pathway: isopentenyl diphosphate from 1-deoxy-D-xylulose 5-phosphate
Step 2 of 6: Bifunctional enzyme IspD/IspF, gene ispDF (Ccon26_06810), UniProt A7ZCQ2, EC 2.7.7.60, 4.6.1.12
  2-C-methyl-D-erythritol 4-phosphate + CTP + H(+) = 4-CDP-2-C-methyl-D-erythritol + diphosphate [RHEA:13429]
  4-CDP-2-C-methyl-D-erythritol 2-phosphate = 2-C-methyl-D-erythritol 2,4-cyclic diphosphate + CMP [RHEA:23864]
  Cofactors: a divalent metal cation
  Evidence for the pathway: by sequence model
Step 4 of 6: Bifunctional enzyme IspD/IspF, gene ispDF (Ccon26_06810), UniProt A7ZCQ2, EC 2.7.7.60, 4.6.1.12
  2-C-methyl-D-erythritol 4-phosphate + CTP + H(+) = 4-CDP-2-C-methyl-D-erythritol + diphosphate [RHEA:13429]
  4-CDP-2-C-methyl-D-erythritol 2-phosphate = 2-C-methyl-D-erythritol 2,4-cyclic diphosphate + CMP [RHEA:23864]
  Cofactors: a divalent metal cation
  Evidence for the pathway: by sequence model
Step 5 of 6: 4-hydroxy-3-methylbut-2-en-1-yl diphosphate synthase (flavodoxin), gene ispG (Ccon26_07210), UniProt A7ZCT9, EC 1.17.7.3
  (2E)-4-hydroxy-3-methylbut-2-enyl diphosphate + oxidized [flavodoxin] + H2O + 2 H(+) = 2-C-methyl-D-erythritol 2,4-cyclic diphosphate + reduced [flavodoxin] [RHEA:43604]
  Cofactors: [4Fe-4S] cluster
  Function: Converts 2C-methyl-D-erythritol 2,4-cyclodiphosphate (ME-2,4cPP) into 1-hydroxy-2-methyl-2-(E)-butenyl 4-diphosphate.
  Evidence for the pathway: by sequence model
Step 6 of 6: 4-hydroxy-3-methylbut-2-enyl diphosphate reductase, gene ispH (Ccon26_05450), UniProt A7ZCD0, EC 1.17.7.4
  isopentenyl diphosphate + 2 oxidized [2Fe-2S]-[ferredoxin] + H2O = (2E)-4-hydroxy-3-methylbut-2-enyl diphosphate + 2 reduced [2Fe-2S]-[ferredoxin] + 2 H(+) [RHEA:24488]
  dimethylallyl diphosphate + 2 oxidized [2Fe-2S]-[ferredoxin] + H2O = (2E)-4-hydroxy-3-methylbut-2-enyl diphosphate + 2 reduced [2Fe-2S]-[ferredoxin] + 2 H(+) [RHEA:24825]
  Cofactors: [4Fe-4S] cluster
  Evidence for the pathway: by sequence model
